Taxoids
Homo sapiens, Comparative Toxicogenomics Database, MeSH D043823

Interactions in context:
- ABCB1 protein results in decreased susceptibility to Taxoids analog (PMID 29625142)
- Taxoids analog results in increased expression of and binds to and results in increased activity of ABCB1 protein (PMID 29625142)
- ERCC2 gene SNP results in increased susceptibility to Taxoids (PMID 16981845)
- ERCC5 gene SNP results in decreased susceptibility to Taxoids (PMID 16981845)

Effects on cell and tissue processes:
- Taxoids analog results in increased negative regulation of cell population proliferation, in Mammary Glands, Human, Cell Line, Tumor (PMID 29625142)
- [Paclitaxel results in decreased positive regulation of xenobiotic detoxification by transmembrane export across the plasma membrane] which results in increased export of Taxoids analog, in Mammary Glands, Human, Cell Line, Tumor (PMID 29625142)
- [Paclitaxel results in decreased response to antineoplastic agent] which results in decreased susceptibility to Taxoids analog, in Mammary Glands, Human, Cell Line, Tumor (PMID 29625142)
